A compound

Properties:
- Formula: C45H38O16
- Exact mass: 834.2160
- Mol weight: 834.77

Classification:
- Lipids > PK  Polyketides > PK12 Flavonoids > PK1203 Proanthocyanidins
- Phytochemical compounds > Flavonoids > Complex flavonoids > Proanthocyanidins

The compound described above: ent-Fisetinidol-(4beta->8)-catechin-(6->4beta)-ent-fisetinidol
KEGG compound C10225

Cross-references:
- CAS: 88269-47-0
- PubChem: 12411
- ChEBI: 10550
- LIPIDMAPS: LMPK12030009
- KNApSAcK: C00002921
- NIKKAJI: J2.772.009I
